A drug group

[Class]
Cardiovascular agent
DG01690  Sulfonamide diuretic
DG01748  Loop diuretic

This drug group is Furosemide type diuretic.
KEGG drug group DG01747

[Members]
Furosemide
D00331  Furosemide (JP18/USP/INN)  <JP/US>
D07999  Sodium furosemide
D08001  Furosemide diolamine
Torasemide
D00382  Torsemide (USP); Torasemide (JAN/INN)  <JP/US>
D08619  Torasemide sodium
D01323  Azosemide (JP18/USAN/INN)  <JP>
